iSB619: genome-scale metabolic model of Staphylococcus aureus subsp. aureus N315
A model in the BiGG Models knowledgebase.

The model has 743 reactions, 655 metabolites and 619 genes. Metabolites by compartment: cytosol 571, extracellular space 84.

Subsystems (reactions, genes):
- Reactions with no subsystem: 220, 263
- Transport: 86, 114
- Extracellular exchange: 84, 0
- Purine and Pyrimidine Biosynthesis: 54, 34
- Cofactor and Prosthetic Group Biosynthesis: 25, 25
- Amino Acid Metabolism: 24, 18
- Fatty Acid Degradation: 21, 6
- Tyrosine, Tryptophan, and Phenylalanine Metabolism: 17, 20
- Biomass and maintenance functions: 16, 0
- Citric Acid Cycle: 14, 15
- Sterol Biosynthesis: 14, 12
- Lipid & Cell Wall Metabolism: 13, 3
- Fatty Acid Synthesis: 13, 2
- Cell Envelope Biosynthesis: 12, 10
- Pyruvate Metabolism: 11, 20
- Glycerolipid Metabolism: 10, 9
- Valine, Leucine, and Isoleucine Metabolism: 9, 9
- Nitrogen Metabolism: 8, 10
- Carbohydrate Metabolism: 7, 9
- Oxidative Phosphorylation: 7, 13
- Riboflavin Metabolism: 7, 4
- Fructose and Mannose Metabolism: 7, 10
- Vitamins & Cofactor Biosynthesis: 6, 5
- Other Amino Acid Metabolism: 5, 4
- Pentose Phosphate Pathway: 5, 5
- Glycine and Serine Metabolism: 5, 4
- Galactose metabolism: 3, 4
- Aminosugar Metabolism: 3, 3
- Glyoxylate Metabolism: 3, 5
- Histidine Metabolism: 3, 2
- Thiamine Metabolism: 3, 4
- Nucleotide Metabolism: 3, 3
- Glycolysis/Gluconeogenesis: 2, 2
- Alanine and Aspartate Metabolism: 2, 2
- Starch and Sucrose Metabolism: 2, 1
- Quinone Biosynthesis: 2, 2
- Alternate Carbon Metabolism: 2, 2
- Peptidoglycan Metabolism: 2, 2
- Intracellular source/sink: 2, 0
- Central Metabolism: 2, 10
- Urea Cycle: 1, 1
- Energy Metabolism: 1, 2
- Arginine and Proline Metabolism: 1, 1
- Threonine and Lysine Metabolism: 1, 1
- NAD Biosynthesis: 1, 1
- Fatty Acid  Biosynthesis: 1, 1
- Pantothenate and CoA Biosynthesis: 1, 1
- Folate Metabolism: 1, 1
- Methane Metabolism: 1, 1

Biomass reaction S Aureus Biomass based on B Subtilis precursors: 1241 3-Phospho-D-glycerate + 2097 Acetyl-CoA + 1236 2-Oxoglutarate + 35115 ATP + 397 D-Erythrose 4-phosphate + 428 Glyceraldehyde 3-phosphate + 712 D-Glucose 6-phosphate + 542 Glycine + 14405 Nicotinamide adenine dinucleotide phosphate - reduced + 8066 Ammonium + 1785 Oxaloacetate + 642 Phosphoenolpyruvate + 1640 Phosphate + 2994 Pyruvate + 445 Alpha-D-Ribose 5-phosphate + 262 L-Serine + 195 Sulfate => 2852 CO2 + 3015 Nicotinamide adenine dinucleotide - reduced

Biomass reaction SA biomass 2 without ions: 0.42 1,2-Diacylglycerol (E.coli) + 1.27 LL-2,6-Diaminoheptanedioate + 0.6 Diglucosyl Diglyceride (SA) + 0.01 SA Free Fatty Acids + 1.22 N-Acetyl-D-glucosamine 1-phosphate + 0.38 N-Acetyl-D-glucosamine + 6.6 L-Alanine + 3.11 AMP + 3.88 L-Arginine + 4.48 L-Asparagine + 4.48 L-Aspartate + 20 ATP + 2.51 Cardiolipin (Ecoli) + 2.2 CMP + 0.79 L-Cysteine + 0.76 DAMP + 0.53 DCMP + 0.6 DGMP + 0.73 DTMP + 0.23 D-Glucosamine 1-phosphate + 0.38 D-Glucose + 5.3 Glucosyl Phosphoglycerol (SA) + 8.72 L-Glutamine + 9.68 L-Glutamate + 3.51 Glycine + 4.01 GMP + 20 H2O + 1.45 L-Histidine + 4.06 L-Isoleucine + 5.21 L-Leucine + 5.45 L-Lysine + 1.94 L-Methionine + 0.01 Phosphatidylananine SA + 0.89 Phosphatidylethanolamine (ecoli) + 2.31 Phosphatidylglycerol (Ecoli) + 0.01 Phosphatidylglycine SA + 3.33 L-Phenylalanine + 0.01 Phosphatidylleucine SA + 0.15 Phosphatidyllysine SA + 2.12 L-Proline + 2.6 L-Serine + 2.86 Minor teichoic acid (acetylgalactosamine glucose phosphate, n=30) + 2.54 L-Threonine + 1.27 L-Tryptophan + 2.3 L-Tyrosine + 1.78 UDP-N-acetylmuramate + 2.39 UMP + 4.12 L-Valine => 20 ADP + 20 H+ + 20 Phosphate